PES1: pathway-derived functional interactions
Reactome functional interaction network. Organism: Homo sapiens.

- PES1 acts on [activation, same complex, shared input] PELP1, SENP3, TEX10, WDR18.
- PES1 is functionally linked, without direction, to [same complex, same reaction] DDX21, EBNA1BP2, GNL3.
- PES1 is functionally linked, without direction, to [same complex, shared input] BOP1, LAS1L, NOL9, WDR12.